CPA: a web-based platform for consensus pathway analysis and interactive visualization
CPA: a web-based platform for consensus pathway analysis and interactive visualization. Hung Nguyen, et al. Nucleic Acids Res. 2021 Jul 2;49(W1):W114-W124. PMC8262702, F6

Differential analysis of genes that belong to five neurodegenerative pathways: Pathways of neurodegeneration - multiple diseases, Alzheimer’s disease, Huntington’s disease, Parkinson’s disease, and Prion disease. (A) Heatmaps of P-values and log FC of genes that are differentially expressed (DE) in all of the three Alzheimer’s datasets (GSE5281, GSE84422, and GSE48350). (B) Mapping of DE genes to mitochondria, proteasome, and microtubule components of the Alzheimer’s disease pathway.

Automatic matches of the figure's words to Mus musculus gene names (unchecked): Coxfa4, lla, Psmd14, Ltp
